MNXR108413: L-lysyl-tRNA(Lys):phosphatidylglycerol 3-O-lysyltransferase

Reaction: Phosphatidylglycerol (MNXM1107660) + L-Lysyl-tRNA (MNXM741243) = 3-O-L-Lysyl-1-O-phosphatidylglycerol (MNXM741498) + a tRNALys (MNXM90881)
Not balanced or not checked.
Compounds:
- Phosphatidylglycerol (MNXM1107660; keggC:C00344), C8H13O10P*2, charge 0, SMILES [*]C(=O)OC[C@H](COP(=O)(O)OC[C@@H](O)CO)OC([*])=O
- L-Lysyl-tRNA (MNXM741243; keggC:C01931), C21H37N2O17P2*3, charge 0, SMILES [*][C@@H]1O[C@H](COP(=O)(O)O[C@H]2[C@@H](O)[C@H]([*])O[C@@H]2COP(=O)(O)O[C@H]2[C@@H](O)[C@H]([*])O[C@@H]2CO)[C@@H](OC(=O)[C@@H](N)CCCCN)[C@H]1O
- 3-O-L-Lysyl-1-O-phosphatidylglycerol (MNXM741498; keggC:C04482), C14H25N2O11P*2, charge 0, SMILES [*]C(=O)OCC(COP(=O)(O)OCC(O)COC(=O)[C@@H](N)CCCCN)OC([*])=O
- a tRNALys (MNXM90881; metacycM:LYS-tRNAs), C28H34N11O21P3*, charge -3, SMILES [*]OP(=O)([O-])OC[C@H]1O[C@@H](N2C=CC(N)=NC2=O)[C@H](O)[C@@H]1OP(=O)([O-])OC[C@H]1O[C@@H](N2C=CC(N)=NC2=O)[C@H](O)[C@@H]1OP(=O)([O-])OC[C@H]1O[C@@H](N2C=NC3=C(N)N=CN=C32)[C@H](O)[C@@H]1O
EC numbers: 2.3.2.3 (lysyltransferase)

The same reaction in each source database:
- KEGG R03771 (L-lysyl-tRNA(Lys):phosphatidylglycerol 3-O-lysyltransferase): L-Lysyl-tRNA + Phosphatidylglycerol <=> tRNA(Lys) + 3-O-L-Lysyl-1-O-phosphatidylglycerol
